Organism: Pseudomonas fluorescens (strain SBW25)

Sub-pathway: (R)-pantoate from 3-methyl-2-oxobutanoate
Step 1 of 2: 3-methyl-2-oxobutanoate hydroxymethyltransferase, gene panB (PFLU_5241), UniProt Q9ZEP8, EC 2.1.2.11
  (6R)-5,10-methylene-5,6,7,8-tetrahydrofolate + 3-methyl-2-oxobutanoate + H2O = 2-dehydropantoate + (6S)-5,6,7,8-tetrahydrofolate [RHEA:11824]
  Cofactors: Mg(2+)
  Location: Cytoplasm
  Evidence for the pathway: by sequence model

Sub-pathway: (R)-pantothenate from (R)-pantoate and beta-alanine
Step 1 of 1: Pantothenate synthetase, gene panC (PFLU_5242), UniProt Q9ZEP7, EC 6.3.2.1
  (R)-pantoate + beta-alanine + ATP = (R)-pantothenate + AMP + diphosphate + H(+) [RHEA:10912]
  Location: Cytoplasm
  Function: Catalyzes the condensation of pantoate with beta-alanine in an ATP-dependent reaction via a pantoyl-adenylate intermediate.
  Evidence for the pathway: by sequence model

Pathway: (R)-pantothenate biosynthesis (cofactor biosynthesis) in Pseudomonas fluorescens (strain SBW25).
